EC 3.1.7.7: drimenol cyclase (BRENDA)
Reaction: (2E,6E)-farnesyl diphosphate + H2O = drimenol + diphosphate
Class: Hydrolases > Acting on ester bonds > Diphosphoric-monoester hydrolases
Synonyms: 2E,6E-farnesyl pyrophosphate:drimenol cyclase, farnesyl pyrophosphate:drimenol cyclase, FPP:drimenol cyclase